DTTP biosynthesis in Ectromelia virus (strain Moscow) (ECTV) (Mousepox virus)

Class: Pyrimidine metabolism

Member: Thymidylate kinase, gene TMK (EVM147), UniProt Q8JL72, EC 2.7.4.9
  dTMP + ATP = dTDP + ADP [RHEA:13517]
